EC 1.14.14.182: taxoid 7beta-hydroxylase

Reaction catalysed:
- taxusin + reduced [NADPH--hemoprotein reductase] + O2 = 7beta-hydroxytaxusin + oxidized [NADPH--hemoprotein reductase] + H2O + H(+)
- 2alpha-hydroxytaxusin + reduced [NADPH--hemoprotein reductase] + O2 = 2alpha,7beta-dihydroxytaxusin + oxidized [NADPH--hemoprotein reductase] + H2O + H(+)
Comments:
- A cytochrome P450 (heme-thiolate) protein from the yew tree Taxus cuspidata.
- Does not act on earlier intermediates in taxol biosynthesis.
- Formerly EC 1.14.13.147.
Class: Oxidoreductases (EC 1.-.-.-) > Acting on paired donors, with incorporation or reduction of molecular oxygen. The oxygen incorporated need not be derived from O2 (EC 1.14.-.-) > With reduced flavin or flavoprotein as one donor, and incorporation of one atom of oxygen (EC 1.14.14.-)
Rhea reactions: taxusin + reduced [NADPH--hemoprotein reductase] + O2 = 7beta-hydroxytaxusin + oxidized [NADPH--hemoprotein reductase] + H2O + H(+) (RHEA:31975); 2alpha-hydroxytaxusin + reduced [NADPH--hemoprotein reductase] + O2 = 2alpha,7beta-dihydroxytaxusin + oxidized [NADPH--hemoprotein reductase] + H2O + H(+) (RHEA:71403)
Cofactors recorded on its proteins: heme (2)
Pathways recorded on its proteins:
- Alkaloid biosynthesis; taxol biosynthesis (2)

Swiss-Prot proteins (2 in 2 organisms):
- Taxus chinensis (Chinese yew) (Taxus wallichiana var. chinensis): T7BOH (Q6JLD0)
- Taxus cuspidata (Japanese yew): T7BOH (Q6JTJ0)
